dgt
Escherichia coli K-12 MG1655, RegulonDB 14.5

Location: 179237-180754, forward strand
Promoter sequences: the transcription start is the capital letter

Genes in order:
1. dgt (b0160): dGTP triphosphohydrolase

Transcription units:
- dgt, from promoter dgtp1, start -41 from dgt, sequence aatgatgccgattttcatagatttactcgcgataagcccgatttgaaggcatagtttaccAtgcgcttacggggaagcgta. Weak evidence.
- dgt, from promoter dgtp2, start -23 from dgt, sequence agatttactcgcgataagcccgatttgaaggcatagtttaccatgcgcttacggggaagcGtatttctcacgcgggagagg. Weak evidence.
